Possible Homo sapiens genes, matched automatically to the figure's text: TNF, CD2, CAD, FAS, LIF, IL6, TH, TNFAIP3, TRAF1, MMP14, MMP3, CYLD, ITCH, FADD, CASP3, NOD2, XIAP, MLKL, TRAF2, TRAF3, SELE, PAX2, IRF1

Caption: Scheme of the identified TNF signaling pathway, with genes identified by changes in mRNA levels in NS1-treated human lung microvascular endothelial cells (HLMVECs) compared to untreated control cells. Orange—mRNA level increased 2-fold, red—mRNA level increased 608-fold
Paper: TBEV NS1 Induces Tissue-Specific Microvascular Endothelial Cell Permeability by Activating the TNF-α Signaling Pathway. Yana Khlusevich, et al. Int J Mol Sci. 2025 Jun;26(11). PMC12154905, F3
Pathway figure: Scheme of the identified TNF signaling pathway, with genes identified by changes in mRNA levels in NS1-treated human lung microvascular endothelial cells (HLMVECs) compared to untreated control cells
